MNXR154515: Phosphoribosylaminoimidazole carboxylase

Reaction: 5-Carboxyamino-1-(5-phospho-D-ribosyl)imidazole + ADP + phosphate = 5-amino-1-(5-phospho-beta-D-ribosyl)imidazole + CO2 + ATP + H2O
Not balanced or not checked.
Compounds:
- 5-Carboxyamino-1-(5-phospho-D-ribosyl)imidazole (MNXM1091981; biggM:5ca1rpi)
- ADP (MNXM40333; chebi:456216), C10H12N5O10P2, charge -3, SMILES NC1=NC=NC2=C1N=CN2[C@@H]1O[C@H](COP(=O)([O-])OP(=O)([O-])[O-])[C@@H](O)[C@H]1O
- phosphate (MNXM9; chebi:43474), HO4P, charge -2, SMILES [H]OP(=O)([O-])[O-]
- 5-amino-1-(5-phospho-beta-D-ribosyl)imidazole (MNXM1105983; chebi:137981), C8H13N3O7P, charge -1, SMILES NC1=C[NH+]=CN1[C@@H]1O[C@H](COP(=O)([O-])[O-])[C@@H](O)[C@H]1O
- CO2 (MNXM13; chebi:16526), CO2, charge 0, SMILES O=C=O
- ATP (MNXM3; chebi:30616), C10H12N5O13P3, charge -4, SMILES NC1=NC=NC2=C1N=CN2[C@@H]1O[C@H](COP(=O)([O-])OP(=O)([O-])OP(=O)([O-])[O-])[C@@H](O)[C@H]1O
- H2O (WATER; mnx:WATER), H2O, charge 0, SMILES [H]O[H]

The same reaction in each source database:
- BiGG AIRCra (Phosphoribosylaminoimidazole carboxylase): ADP C10H12N5O10P2 + 2 H+ + Phosphate + 5-Carboxyamino-1-(5-phospho-D-ribosyl)imidazole = 5-amino-1-(5-phospho-D-ribosyl)imidazole + ATP C10H12N5O13P3 + CO2 CO2 + H2O H2O
